Pathway: (R)-pantothenate biosynthesis
Organism: Anaeromyxobacter sp. (strain Fw109-5)

Class: Cofactor biosynthesis

Sub-pathway: (R)-pantoate from 3-methyl-2-oxobutanoate
Step 1 of 2: 3-methyl-2-oxobutanoate hydroxymethyltransferase, gene panB (Anae109_3809), UniProt A7HGZ2, EC 2.1.2.11
  (6R)-5,10-methylene-5,6,7,8-tetrahydrofolate + 3-methyl-2-oxobutanoate + H2O = 2-dehydropantoate + (6S)-5,6,7,8-tetrahydrofolate [RHEA:11824]
  Cofactors: Mg(2+)
  Location: Cytoplasm
  Evidence for the pathway: by sequence model

Sub-pathway: beta-alanine from L-aspartate
Step 1 of 1: Aspartate 1-decarboxylase, gene panD (Anae109_0377), UniProt A7H796, EC 4.1.1.11
  L-aspartate + H(+) = beta-alanine + CO2 [RHEA:19497]
  Cofactors: pyruvate
  Location: Cytoplasm
  Evidence for the pathway: by sequence model
